Reaction: ATP + sn-1,2-Dioleoylglycerol <-> ADP + Dioleoyl phosphatidic acid (SABIO-RK)

Arabidopsis thaliana: diacylglycerol kinase (EC 2.7.1.107), DGK2 (Q9FFN7). Source: AtDGK2, a novel diacylglycerol kinase from Arabidopsis thaliana, phosphorylates 1-stearoyl-2-arachidonoyl-sn-glycerol and 1,2-dioleoyl- sn-glycerol and exhibits cold-inducible gene expression (PMID 14665624).
  - sn-1,2-Dioleoylglycerol + ATP => Dioleoyl phosphatidic acid + ADP; tissue leaf; rate law Michaelis-Menten; recombinant; 25 °C; Km(sn-1,2-Dioleoylglycerol) 0.000125 M, Vmax 4.167e-09 mol s^-1 g^-1, concentration(ATP) 0.001 M, concentration(sn-1,2-Dioleoylglycerol) 0 to 0.001 M, concentration(unknown compound) 0.004 mg/ml
  - sn-1,2-Dioleoylglycerol + ATP => ADP + Dioleoyl phosphatidic acid; tissue leaf; inhibited by R59022
Catharanthus roseus: diacylglycerol kinase (EC 2.7.1.107). Source: Diacylglycerol kinase from suspension cultured plant cells : purification and properties (PMID 16666963).
  - ATP + sn-1,2-Dioleoylglycerol => ADP + Dioleoyl phosphatidic acid; tissue cell suspension culture; activated by Mg2+; cofactor Cardiolipin; rate law Michaelis-Menten; 25 °C; concentration(Mg2+) 0.005 M, concentration(sn-1,2-Dioleoylglycerol) 0.0005 M, concentration(Cardiolipin) 0.00025 M, Km(ATP) 0.0001 M, concentration(ATP) 0 to 0.001 M
  - ATP + sn-1,2-Dioleoylglycerol => Dioleoyl phosphatidic acid + ADP; tissue cell suspension culture; activated by Mg2+; cofactor Cardiolipin; rate law Michaelis-Menten; 25 °C; concentration(Cardiolipin) 0.00025 M, concentration(sn-1,2-Dioleoylglycerol) 0 to 0.0005 M, concentration(ATP) 0.001 M, Km(sn-1,2-Dioleoylglycerol) 0.00025 M, concentration(Mg2+) 0.005 M
Dictyostelium discoideum: diacylglycerol kinase (EC 2.7.1.107), dgkA (P34125). Source: Analysis of a novel diacylglycerol kinase from Dictyostelium discoideum: DGKA (PMID 16042397).
  - ATP + sn-1,2-Dioleoylglycerol => Dioleoyl phosphatidic acid + ADP; rate law Michaelis-Menten; 37 °C; concentration(ATP) 0 to 0.001 M, Km(ATP) 0.000136 ± 2e-05 M
  - sn-1,2-Dioleoylglycerol + ATP => ADP + Dioleoyl phosphatidic acid; rate law Michaelis-Menten; 37 °C; concentration(sn-1,2-Dioleoylglycerol) 0 to 0.0006 M, kcat/Km(sn-1,2-Dioleoylglycerol) 50 ± 10 M^-1 s^-1, concentration(ATP) 0.001 M, kcat 0.01 ± 0.003 s^-1, Km(sn-1,2-Dioleoylglycerol) 0.00022 ± 1e-05 M
  - sn-1,2-Dioleoylglycerol + ATP => Dioleoyl phosphatidic acid + ADP; rate law Michaelis-Menten; 37 °C; concentration(sn-1,2-Dioleoylglycerol) 0 to 0.0005 M, kcat 0.01 ± 0.003 s^-1, concentration(ATP) 0.001 M, kcat/Km(sn-1,2-Dioleoylglycerol) 40 ± 0.6 M^-1 s^-1, Km(sn-1,2-Dioleoylglycerol) 0.00032 ± 5e-05 M
  - ATP + sn-1,2-Dioleoylglycerol => ADP + Dioleoyl phosphatidic acid; rate law Hill Cooperativity; 37 °C; S_half(sn-1,2-Dioleoylglycerol) 0.00026 ± 1e-05 M, Hill coefficient(sn-1,2-Dioleoylglycerol) 1.6, concentration(sn-1,2-Dioleoylglycerol) 0.0001 to 0.0005 M, concentration(ATP) 0.001 M, kcat 0.09 ± 0.03 s^-1, kcat/S_half(sn-1,2-Dioleoylglycerol) 330 ± 90 M^-1 s^-1
  - sn-1,2-Dioleoylglycerol + ATP => Dioleoyl phosphatidic acid + ADP; rate law Hill Cooperativity; 37 °C; concentration(sn-1,2-Dioleoylglycerol) 5e-05 to 0.0009 M, kcat/S_half(sn-1,2-Dioleoylglycerol) 610 ± 50 M^-1 s^-1, S_half(sn-1,2-Dioleoylglycerol) 0.00035 ± 8e-05 M, Hill coefficient(sn-1,2-Dioleoylglycerol) 1.9, kcat 0.21 ± 0.03 s^-1, concentration(ATP) 0.001 M
  - sn-1,2-Dioleoylglycerol + ATP => ADP + Dioleoyl phosphatidic acid; rate law Hill Cooperativity; 37 °C; Hill coefficient(sn-1,2-Dioleoylglycerol) 3.5, concentration(sn-1,2-Dioleoylglycerol) 4e-05 to 0.00012 M, kcat/S_half(sn-1,2-Dioleoylglycerol) 6100 ± 1000 M^-1 s^-1, kcat 0.45 ± 0.09 s^-1, S_half(sn-1,2-Dioleoylglycerol) 7.4e-05 ± 4e-06 M, concentration(ATP) 0.001 M
  - ATP + sn-1,2-Dioleoylglycerol => ADP + Dioleoyl phosphatidic acid; rate law Hill Cooperativity; 37 °C; concentration(sn-1,2-Dioleoylglycerol) 3e-05 to 0.00012 M, kcat 0.35 ± 0.055 s^-1, Hill coefficient(sn-1,2-Dioleoylglycerol) 4.4, concentration(ATP) 0.001 M, kcat/S_half(sn-1,2-Dioleoylglycerol) 6300 ± 1300 M^-1 s^-1, S_half(sn-1,2-Dioleoylglycerol) 5.7e-05 ± 3e-06 M
Dictyostelium discoideum: diacylglycerol kinase (EC 2.7.1.107), dgkA (P34125). Source: Analysis of two diacylglycerol kinase activities in mixed micelles (PMID 16854454).
  - sn-1,2-Dioleoylglycerol + ATP => Dioleoyl phosphatidic acid + ADP; rate law Hill Cooperativity; pH 7, 37 °C; concentration(sn-1,2-Dioleoylglycerol) 0 to 0.004 M, concentration(ATP) 0.001 M, S_half(sn-1,2-Dioleoylglycerol) 0.0003 M, Vmax 8.333e-07 to 2e-06 mol s^-1 g^-1, Hill coefficient(sn-1,2-Dioleoylglycerol) 1.6 to 1.9
  - ATP + sn-1,2-Dioleoylglycerol => ADP + Dioleoyl phosphatidic acid; rate law Hill Cooperativity; pH 7, 37 °C; Vmax 3.333e-06 to 5e-06 mol s^-1 g^-1, S_half(sn-1,2-Dioleoylglycerol) 6e-05 to 7e-05 M, concentration(ATP) 0.001 M, concentration(sn-1,2-Dioleoylglycerol) 0 to 0.004 M, Hill coefficient(sn-1,2-Dioleoylglycerol) 3.5 to 4.4
  - sn-1,2-Dioleoylglycerol + ATP => ADP + Dioleoyl phosphatidic acid; pH 7, 37 °C; Vmax 9e-08 to 1.183e-07 mol s^-1 g^-1, Km(ATP) 0.000135 M, concentration(ATP) 0 to 0.001 M, Km(sn-1,2-Dioleoylglycerol) 0.0002 to 0.0003 ± 2e-05 M, concentration(sn-1,2-Dioleoylglycerol) 0 to 0.004 M
Homo sapiens: diacylglycerol kinase (EC 2.7.1.107), DGKA (P23743). Source: Purification and characterization of cytosolic diacylglycerol kinases of human platelets (PMID 2172248).
  - ATP + sn-1,2-Dioleoylglycerol => Dioleoyl phosphatidic acid + ADP; tissue platelet; activated by 3alpha,12alpha-Dihydroxy-5beta-cholanate; cofactor Mg2+; rate law Michaelis-Menten; pH 7.4, 30 °C; concentration(ATP) 0 to 0.0016 M, concentration(3alpha,12alpha-Dihydroxy-5beta-cholanate) 0.001 M, concentration(Mg2+) 0.005 M, concentration(sn-1,2-Dioleoylglycerol) 0.001 M, concentration(unknown compound) 0.0016 mg/ml, Km(ATP) 0.00015 M
  - sn-1,2-Dioleoylglycerol + ATP => ADP + Dioleoyl phosphatidic acid; tissue platelet; activated by 3alpha,12alpha-Dihydroxy-5beta-cholanate; cofactor Mg2+; pH 7.4, 30 °C; concentration(3alpha,12alpha-Dihydroxy-5beta-cholanate) 0.001 M, Km(sn-1,2-Dioleoylglycerol) 5e-05 M, concentration(Mg2+) 0.005 M, concentration(sn-1,2-Dioleoylglycerol) 0 to 0.001 M, concentration(ATP) 0.0016 M
Homo sapiens: diacylglycerol kinase (EC 2.7.1.107), DGKG (P49619). Source: Purification and characterization of cytosolic diacylglycerol kinases of human platelets (PMID 2172248).
  - sn-1,2-Dioleoylglycerol + ATP => Dioleoyl phosphatidic acid + ADP; tissue platelet; activated by 3alpha,12alpha-Dihydroxy-5beta-cholanate; cofactor Mg2+; rate law Michaelis-Menten; pH 7.4, 30 °C; concentration(ATP) 0 to 0.0016 M, Km(ATP) 0.00045 M, concentration(sn-1,2-Dioleoylglycerol) 0.001 M, concentration(Mg2+) 0.005 M, concentration(unknown compound) 0.0014 mg/ml, concentration(3alpha,12alpha-Dihydroxy-5beta-cholanate) 0.001 M
  - ATP + sn-1,2-Dioleoylglycerol => ADP + Dioleoyl phosphatidic acid; tissue platelet; activated by 3alpha,12alpha-Dihydroxy-5beta-cholanate; cofactor Mg2+; pH 7.4, 30 °C; concentration(sn-1,2-Dioleoylglycerol) 0 to 0.001 M, Km(sn-1,2-Dioleoylglycerol) 8e-05 M, concentration(3alpha,12alpha-Dihydroxy-5beta-cholanate) 0.001 M, concentration(Mg2+) 0.005 M, concentration(ATP) 0.0016 M
Homo sapiens: diacylglycerol kinase (EC 2.7.1.107), DGKB (Q9Y6T7). Source: Purification and characterization of cytosolic diacylglycerol kinases of human platelets (PMID 2172248).
  - sn-1,2-Dioleoylglycerol + ATP => Dioleoyl phosphatidic acid + ADP; tissue platelet; activated by 3alpha,12alpha-Dihydroxy-5beta-cholanate; cofactor Mg2+; rate law Michaelis-Menten; pH 7.4, 30 °C; concentration(3alpha,12alpha-Dihydroxy-5beta-cholanate) 0.001 M, concentration(Mg2+) 0.005 M, concentration(unknown compound) 0.0018 mg/ml, concentration(ATP) 0 to 0.0016 M, Km(ATP) 0.000245 M, concentration(sn-1,2-Dioleoylglycerol) 0.001 M
  - ATP + sn-1,2-Dioleoylglycerol => Dioleoyl phosphatidic acid + ADP; tissue platelet; activated by 3alpha,12alpha-Dihydroxy-5beta-cholanate; cofactor Mg2+; pH 7.4, 30 °C; concentration(ATP) 0.0016 M, Km(sn-1,2-Dioleoylglycerol) 6.5e-05 M, concentration(3alpha,12alpha-Dihydroxy-5beta-cholanate) 0.001 M, concentration(sn-1,2-Dioleoylglycerol) 0 to 0.001 M, concentration(Mg2+) 0.005 M
  - sn-1,2-Dioleoylglycerol + ATP => ADP + Dioleoyl phosphatidic acid; tissue platelet; activated by 3alpha,12alpha-Dihydroxy-5beta-cholanate; inhibited by R59022; cofactor Mg2+
Mus musculus: diacylglycerol kinase (EC 2.7.1.107), Agk (Q9ESW4). Source: MuLK, a eukaryotic multi-substrate lipid kinase (PMID 15252046).
  - ATP + sn-1,2-Dioleoylglycerol => Dioleoyl phosphatidic acid + ADP; cofactor Mg2+; rate law Michaelis-Menten; recombinant; pH 7.2, 37 °C; concentration(sn-1,2-Dioleoylglycerol) 0 to 1 M, concentration(Mg2+) 0.005 M, Km(sn-1,2-Dioleoylglycerol) 4.5e-05 M, concentration(ATP) 0.001 M, Vmax 2.65e-06 mol s^-1 g^-1
Sus scrofa: diacylglycerol kinase (EC 2.7.1.107), DGKA (P20192). Source: Diacylglycerol kinase from pig brain. Purification and phospholipid dependencies (PMID 6296111).
  - sn-1,2-Dioleoylglycerol + ATP => Dioleoyl phosphatidic acid + ADP; tissue brain; activated by Dioleoylphosphatidylcholine; cofactor Mg2+; rate law Michaelis-Menten; pH 7.4, 30 °C; concentration(Mg2+) 0.01 M, concentration(unknown compound) 0.0004 mg/ml, concentration(Dioleoylphosphatidylcholine) 0.001 M, concentration(sn-1,2-Dioleoylglycerol) 0.001 M, Km(ATP) 0.0003 M, concentration(ATP) 0.0001 to 0.0009 M
  - sn-1,2-Dioleoylglycerol + ATP => ADP + Dioleoyl phosphatidic acid; tissue brain; activated by 3alpha,12alpha-Dihydroxy-5beta-cholanate; cofactor Mg2+; rate law Michaelis-Menten; pH 7.4, 30 °C; concentration(ATP) 0.0001 to 0.0009 M, concentration(Mg2+) 0.01 M, concentration(unknown compound) 0.0004 mg/ml, concentration(3alpha,12alpha-Dihydroxy-5beta-cholanate) 0.001 M, concentration(sn-1,2-Dioleoylglycerol) 0.001 M, Km(ATP) 0.0003 M
  - sn-1,2-Dioleoylglycerol + ATP => ADP + Dioleoyl phosphatidic acid; tissue brain; activated by Dioleoylphosphatidylcholine; cofactor Mg2+; rate law Michaelis-Menten; pH 7.4, 30 °C; Km(sn-1,2-Dioleoylglycerol) 6e-05 M, concentration(sn-1,2-Dioleoylglycerol) 2e-05 to 0.00017 M, concentration(Mg2+) 0.01 M, concentration(unknown compound) 0.00024 mg/ml, concentration(Dioleoylphosphatidylcholine) 0.001 M, concentration(ATP) 0.0016 M
  - sn-1,2-Dioleoylglycerol + ATP => Dioleoyl phosphatidic acid + ADP; tissue brain; activated by 3alpha,12alpha-Dihydroxy-5beta-cholanate; cofactor Mg2+; rate law Michaelis-Menten; pH 7.4, 30 °C; concentration(unknown compound) 0.00024 mg/ml, Km(sn-1,2-Dioleoylglycerol) 6e-05 M, concentration(Mg2+) 0.01 M, concentration(ATP) 0.0016 M, concentration(3alpha,12alpha-Dihydroxy-5beta-cholanate) 0.001 M, concentration(sn-1,2-Dioleoylglycerol) 2e-05 to 0.00017 M